Text mining of the figure suggests these Homo sapiens genes: HMGB1, TLR4, S100A12

Caption: C1q/TNF‐related protein 4 (CTRP4) exerts anti‐inflammatory effects by engaging and inhibiting receptor for advanced glycation end‐products (RAGE) and toll‐like receptor 4 (TLR4) signalling pathways. Adipokine CTRP4, secreted by adipose tissue, inhibits the expression of inflammatory cytokines by binding and inhibition of RAGE and TLR4 in macrophages. This may lead to a reduction in inflammation and atherosclerosis
Paper: Decreased adipokine CTRP4 in CAD patients: CTRP4 attenuates atherosclerosis via inhibition of RAGE and TLR4. Xinyi Shu, et al. Clin Transl Med. 2026 Feb;16(2). PMC12914348, F9
Pathway figure: C1q/TNF‐related protein 4 (CTRP4) exerts anti‐inflammatory effects by engaging and inhibiting receptor for advanced glycation end‐products (RAGE) and toll‐like receptor 4 (TLR4) signalling pathways
